A drug

Properties
  Formula: C21H23N5O3S
  Exact mass: 425.1522
  Mol weight: 425.51

Efficacy
  Anti-inflammatory, Janus kinase (JAK) inhibitor

Targets
  JAK1

Pathways of the targets
  JAK-STAT signaling pathway (hsa04630)
  Th1 and Th2 cell differentiation (hsa04658)
  Th17 cell differentiation (hsa04659)

Metabolism
  Enzyme: CES1, CES2

Class
  Anti-inflammatory
  DG01985  Disease modifying anti-rheumatic drug (DMARD)
  DG02020  JAK inhibitor
  Metabolizing enzyme substrate
  DG02970  CES substrate
  DG03241  CES1 substrate
  DG03192  CES2 substrate

Name of this drug: Filgotinib (USAN/INN)
KEGG drug D10871

Classification
  Anatomical Therapeutic Chemical (ATC) classification > L ANTINEOPLASTIC AND IMMUNOMODULATING AGENTS > L04 IMMUNOSUPPRESSANTS > L04A IMMUNOSUPPRESSANTS > L04AF Janus-associated kinase (JAK) inhibitors > L04AF04 Filgotinib
  Drug groups > Anti-inflammatory > DG01985  Disease modifying anti-rheumatic drug (DMARD) > DG02020  JAK inhibitor > DG01991  Filgotinib
  Drug groups > Metabolizing enzyme substrate > DG02970  CES substrate > DG03241  CES1 substrate > DG01991  Filgotinib
  Drug groups > Metabolizing enzyme substrate > DG02970  CES substrate > DG03192  CES2 substrate > DG01991  Filgotinib
  Target-based classification of drugs > Protein kinases > Non-receptor tyrosine kinases > JAK family > JAK1
  Drug metabolizing enzymes and transporters [br08309.html] > Drug metabolizing enzymes

Comment
  Treatment of inflammatory conditions, autoimmune diseases
  ATC code: L04AF04
  Chemical structure group: DG01991
  Product (DG01991): D11106<JP>

Cross-references
  CAS: 1206161-97-8
  PubChem: 319902671
  PDB-CCD: 2HB[PDBj]
